A KEGG ortholog group

## Pathways
  DNA replication (map03030)

## Diseases
  Autosomal recessive progressive external ophthalmoplegia (H01395)

## Functional classification
  KEGG Orthology (KO) > Brite Hierarchies > Protein families: genetic information processing > DNA replication proteins
  Enzymes > 3. Hydrolases > 3.1  Acting on ester bonds > 3.1.26  Endoribonucleases producing 5'-phosphomonoesters > 3.1.26.4  ribonuclease H
  DNA replication proteins > Eukaryotic type > DNA Replication Elongation Factors > RNase H
  DNA replication proteins > Prokaryotic type > DNA Replication Elongation Factors > Elongation factors (bacterial) > RNase H
  DNA replication proteins > Prokaryotic type > DNA Replication Elongation Factors > Elongation factors (archaeal) > RNase H

Name of this ortholog: ribonuclease HI
KEGG ortholog K03469
Symbol: rnhA, RNASEH1
EC: 3.1.26.4

## Genes in model organisms
  Homo sapiens (human): RNASEH1
  Mus musculus (house mouse): Rnaseh1
  Drosophila melanogaster (fruit fly): rnh1
  Caenorhabditis elegans (nematode): rnh-1.3, rnh-1.0
  Saccharomyces cerevisiae (budding yeast): RNH1
  Escherichia coli K-12 MG1655: rnhA
  Bacillus subtilis subsp. subtilis 168: ypeP, ypdQ
  Rattus norvegicus (rat): Rnaseh1
  Danio rerio (zebrafish): rnaseh1
  Schizosaccharomyces pombe (fission yeast): rnh1
  Pseudomonas aeruginosa PAO1: rnhA
  Synechocystis sp. PCC 6803: rnhA

## Cross-references
  COG: COG0328
  GO: 0004523

## References
  Usongo V et al. Depletion of RNase HI activity in Escherichia coli lacking DNA topoisomerase I leads to defects in DNA supercoiling and segregation. Mol Microbiol 69:968-81 (2008) doi:10.1111/j.1365-2958.2008.06334.x
  Wu H et al. Human RNase H1 is associated with protein P32 and is involved in mitochondrial pre-rRNA processing. PLoS One 8:e71006 (2013) doi:10.1371/journal.pone.0071006
  Ohtani N et al. Identification of the first archaeal Type 1 RNase H gene from Halobacterium sp. NRC-1: archaeal RNase HI can cleave an RNA-DNA junction. Biochem J 381:795-802 (2004) doi:10.1042/BJ20040153
